Protein-Lysine-Aminocarbinol (cpd36096) in ModelSEED biochemistry

formula C9H17N2O3R2, charge 1; SMILES *[NH2+][C@@H](CCCCNC(=O)C(C)O)C(*)=O

Synonyms: N(6)-(1-hydroxy-2-oxopropyl)-L-lysine residue; an N6-(1-hydroxy-2-oxopropyl)-[protein]-L-lysine

MetaCyc Protein-Lysine-Aminocarbinol; ChEBI 131709

Formed in:
- 2-Oxopropanal + Protein-L-lysine <=> H+ + Protein-Lysine-Aminocarbinol (rxn41444)
Consumed in:
- H2O + Protein-Lysine-Aminocarbinol <=> D-Lactate + Protein-L-lysine (rxn46832)